A biochemical reaction

## Equation
Nucleotide + Deoxynucleoside <=> Nucleoside + Deoxynucleoside 5'-phosphate

## Compounds
* Nucleotide (C00215)
* Deoxynucleoside 5'-phosphate (C00676, C5H10O6PR)
* Nucleoside (C00801, C5H9O4R)
* Deoxynucleoside (C02269, C5H9O3R)

## Substrate-product pairs
* Deoxynucleoside 5'-phosphate / Deoxynucleoside (RC00017)

Name of this reaction: nucleotide:nucleoside 5'-phosphotransferase
KEGG reaction R07341

## Enzymes
* nucleoside phosphotransferase (EC 2.7.1.77)

## Cross-references
* RHEA: 19964
